Curated chemical-gene interactions, Comparative Toxicogenomics Database (part 3 of 5)
Organism: Homo sapiens

- diisononyl 1,2-cyclohexanedicarboxylic acid metabolite promotes the reaction [the compound results in increased activity of AR protein] (PMID 29421333)
- dimethachlon inhibits the reaction [the compound results in increased expression of AR mRNA] (PMID 15033008)
- dimethomorph inhibits the reaction [the compound results in increased expression of AR mRNA] (PMID 21310686)
- dimethyl phthalate analog inhibits the reaction [the compound binds to and results in increased activity of AR protein] (PMID 20943248)
- dimethyl phthalate inhibits the reaction [the compound results in increased activity of AR protein] (PMID 28571686)
- di-n-hexyl phthalate inhibits the reaction [the compound binds to and results in increased activity of AR protein] (PMID 15840436)
- di-n-hexyl phthalate inhibits the reaction [the compound results in increased activity of AR protein] (PMID 28571686)
- di-n-octyl phthalate inhibits the reaction [the compound results in increased activity of AR protein] (PMID 28571686)
- di-n-pentyl phthalate inhibits the reaction [the compound binds to and results in increased activity of AR protein] (PMID 15840436)
- di-n-pentyl phthalate inhibits the reaction [the compound results in increased activity of AR protein] (PMID 28571686)
- Endosulfan inhibits the reaction [the compound results in increased expression of AR mRNA] (PMID 21310686)
- Endrin inhibits the reaction [the compound results in increased activity of AR protein] (PMID 26022396)
- enilconazole inhibits the reaction [the compound results in increased expression of AR mRNA] (PMID 21310686)
- enzalutamide inhibits the reaction [the compound affects the localization of AR protein] (PMID 24759320, 27994731)
- enzalutamide inhibits the reaction [the compound promotes the reaction [AR protein binds to MYC enhancer]] (PMID 24759320)
- enzalutamide inhibits the reaction [the compound results in increased activity of AR protein] (PMID 27994731)
- enzalutamide inhibits the reaction [the compound results in increased expression of AR mRNA] (PMID 24740322)
- Estriol inhibits the reaction [the compound results in increased activity of AR protein] (PMID 28803809)
- Ethoxyquin inhibits the reaction [the compound results in increased expression of AR mRNA] (PMID 21310686)
- evodiamine inhibits the reaction [the compound promotes the reaction [SRC protein binds to AR protein]] (PMID 34713388)
- fenarimol inhibits the reaction [the compound results in increased activity of AR protein] (PMID 26602169)
- Fenitrothion inhibits the reaction [the compound binds to and results in increased activity of AR protein] (PMID 11222873)
- Fenitrothion inhibits the reaction [the compound results in increased expression of AR mRNA] (PMID 21310686)
- fenvalerate inhibits the reaction [the compound binds to and results in increased activity of AR protein] (PMID 16125883)
- FHL2 protein affects the reaction [[the compound co-treated with Tetrachlorodibenzodioxin] results in increased activity of AR protein] (PMID 19815066)
- [FHL2 protein co-treated with Tetrachlorodibenzodioxin] inhibits the reaction [the compound results in increased activity of AR protein] (PMID 19815066)
- FHL2 protein promotes the reaction [the compound results in increased activity of AR protein] (PMID 19815066)
- fipronil inhibits the reaction [the compound results in increased activity of AR protein] (PMID 28728110)
- fisetin inhibits the reaction [the compound results in increased expression of AR protein] (PMID 18922931)
- Flame Retardants inhibits the reaction [the compound binds to and results in increased activity of AR protein] (PMID 15483189)
- Flame Retardants inhibits the reaction [the compound results in increased activity of AR protein] (PMID 16005038)
- fludioxonil inhibits the reaction [the compound results in increased expression of AR mRNA] (PMID 21310686)
- Flutamide inhibits the reaction [the compound binds to and results in increased activity of AR protein] (PMID 10696776, 15483189, 20943248)
- Flutamide inhibits the reaction [the compound results in increased activity of AR protein] (PMID 11118046, 12730620, 21357386)
- Flutamide inhibits the reaction [the compound results in increased expression of AR mRNA] (PMID 15033008)
- formestane metabolite inhibits the reaction [the compound results in increased expression of AR mRNA] (PMID 29702199)
- Fulvestrant inhibits the reaction [the compound results in increased activity of AR protein] (PMID 15026081)
- ganoderol B inhibits the reaction [the compound binds to AR protein] (PMID 17499997)
- Heptachlor inhibits the reaction [the compound results in increased activity of AR protein] (PMID 26022396)
- Hexachlorocyclohexane inhibits the reaction [the compound results in increased activity of AR protein] (PMID 26022396)
- homosalate inhibits the reaction [the compound results in increased activity of AR protein] (PMID 12730620)
- Hydrocarbons, Brominated analog promotes the reaction [the compound binds to and results in increased activity of AR protein] (PMID 20943248)
- hydroxyflutamide inhibits the reaction [the compound binds to and results in increased activity of AR protein] (PMID 11861974)
- hydroxyflutamide inhibits the reaction [[the compound co-treated with Estradiol] results in decreased expression of AR mRNA] (PMID 18275596)
- hydroxyflutamide inhibits the reaction [[the compound co-treated with Estradiol] results in decreased expression of AR protein] (PMID 18275596)
- hydroxyflutamide inhibits the reaction [the compound inhibits the reaction [Estradiol results in decreased expression of AR protein]] (PMID 18275596)
- hydroxyflutamide inhibits the reaction [the compound results in increased activity of AR protein] (PMID 11861974, 12730620, 19672399)
- hydroxyflutamide inhibits the reaction [the compound results in increased expression of AR mRNA] (PMID 21295777)
- iprodione inhibits the reaction [the compound results in increased activity of AR protein] (PMID 19564212)
- isopropyl 4,4'-dibromobenzilate inhibits the reaction [the compound results in increased expression of AR mRNA] (PMID 21310686)
- (+)-JQ1 compound inhibits the reaction [the compound affects the localization of AR protein] (PMID 24759320)
- L 245976 inhibits the reaction [the compound binds to AR protein] (PMID 9182867)
- Linuron inhibits the reaction [the compound binds to and results in increased activity of AR protein] (PMID 10910998, 11861974)
- Linuron inhibits the reaction [the compound results in increased activity of AR protein] (PMID 10910998, 11861974)
- Linuron inhibits the reaction [the compound results in increased expression of AR mRNA] (PMID 21310686)
- Lithocholic Acid inhibits the reaction [the compound binds to AR protein] (PMID 15206167)
- mancozeb inhibits the reaction [the compound binds to and results in increased activity of AR protein] (PMID 23871939)
- metconazole inhibits the reaction [the compound affects the localization of AR protein] (PMID 37059213)
- Methiocarb inhibits the reaction [the compound results in increased expression of AR mRNA] (PMID 21310686)
- Methoxychlor inhibits the reaction [the compound binds to and results in increased activity of AR protein] (PMID 15483189)
- Methoxychlor metabolite inhibits the reaction [the compound binds to and results in increased activity of AR protein] (PMID 11861976)
- methylselenic acid inhibits the reaction [the compound promotes the reaction [AR protein binds to KLK3 promoter]] (PMID 16648561)
- Mitotane inhibits the reaction [the compound binds to AR protein] (PMID 14579009)
- mono-benzyl phthalate promotes the reaction [the compound results in increased activity of AR protein] (PMID 28571686)
- monobutyl phthalate inhibits the reaction [the compound results in increased activity of AR protein] (PMID 19643168)
- N-(2,3-dichloro-4-hydroxyphenyl)-1-methylcyclohexanecarboxamide inhibits the reaction [the compound results in increased expression of AR mRNA] (PMID 21310686)
- naphthenic acid inhibits the reaction [the compound binds to AR protein] (PMID 19924924)
- NCOA1 protein promotes the reaction [the compound results in increased expression of AR mRNA] (PMID 16877366)
- NCOA1 protein results in increased activity of [the compound binds to AR protein] (PMID 17804755)
- NCOA2 protein promotes the reaction [the compound binds to and results in increased activity of AR protein] (PMID 15336702)
- NCOA2 protein promotes the reaction [the compound results in increased expression of AR mRNA] (PMID 16877366)
- NCOA3 protein promotes the reaction [the compound results in increased expression of AR mRNA] (PMID 16877366)
- NCOA4 promotes the reaction [the compound results in increased activity of AR protein] (PMID 11751618)
- NCOA4 protein promotes the reaction [the compound results in increased activity of AR protein] (PMID 19815066)
- NCOR1 protein inhibits the reaction [the compound binds to and results in increased activity of AR protein] (PMID 17804755)
- NCOR2 protein inhibits the reaction [the compound binds to and results in increased activity of AR protein] (PMID 17804755)
- Niclosamide inhibits the reaction [the compound results in increased expression of AR mRNA] (PMID 24740322)
- nilutamide inhibits the reaction [the compound binds to and results in increased activity of AR protein] (PMID 16125883)
- nilutamide inhibits the reaction [the compound results in increased expression of AR mRNA] (PMID 18973785)
- Nocodazole inhibits the reaction [the compound results in increased localization of AR protein] (PMID 20807808)
- o,p'-DDT inhibits the reaction [the compound binds to and results in increased activity of AR protein] (PMID 12676605)
- o,p'-DDT inhibits the reaction [the compound binds to AR protein] (PMID 14579009)
- o,p'-DDT inhibits the reaction [the compound results in increased activity of AR protein] (PMID 26022396)
- oxybenzone inhibits the reaction [the compound results in increased activity of AR protein] (PMID 12730620)
- Oxygen deficiency promotes the reaction [the compound results in increased activity of AR protein] (PMID 25297617)
- Paclitaxel inhibits the reaction [the compound results in increased localization of AR protein] (PMID 20807808)
- Parathion inhibits the reaction [the compound results in increased activity of AR protein] (PMID 17980950)
- Particulate Matter analog inhibits the reaction [the compound results in increased activity of AR protein] (PMID 12970580)
- PCB 180 inhibits the reaction [the compound results in increased activity of AR protein] (PMID 21357386, 26022396)
- pentabrominated diphenyl ether 100 inhibits the reaction [the compound results in increased activity of AR protein] (PMID 16005038, 19672399, 28803809)
- pentabrominated diphenyl ether 100 promotes the reaction [the compound binds to and results in increased activity of AR protein] (PMID 20943248)
- pentabromodiphenyl ether inhibits the reaction [the compound results in increased activity of AR protein] (PMID 16005038)
- perfluorobutyric acid promotes the reaction [the compound results in increased activity of AR protein] (PMID 29601859)
- perfluorohexanoic acid promotes the reaction [the compound results in increased activity of AR protein] (PMID 29601859)
- perfluorooctanoic acid promotes the reaction [the compound results in increased activity of AR protein] (PMID 29601859)
- Permethrin inhibits the reaction [the compound results in increased activity of AR protein] (PMID 17980950, 28803809)
- Permethrin results in decreased activity of [the compound results in increased activity of AR protein] (PMID 16621434)
- Pesticides inhibits the reaction [the compound results in increased activity of AR protein] (PMID 26022396)
- Pesticides inhibits the reaction [the compound results in increased expression of AR mRNA] (PMID 29248852)
- phenanthrene inhibits the reaction [the compound results in increased activity of AR protein] (PMID 26022396)
- phthalic acid inhibits the reaction [the compound metabolite binds to and results in increased activity of AR protein] (PMID 15840436)
- Phthalic Acids analog inhibits the reaction [the compound binds to and results in increased activity of AR protein] (PMID 20943248)
- pirimiphos methyl inhibits the reaction [the compound results in increased expression of AR mRNA] (PMID 21310686)
- Polybrominated Biphenyls analog promotes the reaction [the compound binds to and results in increased activity of AR protein] (PMID 20943248)
- Polybrominated Biphenyls metabolite inhibits the reaction [the compound results in increased activity of AR protein] (PMID 19672399)
- Polycyclic Aromatic Hydrocarbons inhibits the reaction [the compound results in increased activity of AR protein] (PMID 12970580)
- Pregnadienes analog inhibits the reaction [the compound results in increased activity of AR protein] (PMID 11118046)
- Proadifen promotes the reaction [Particulate Matter analog inhibits the reaction [the compound results in increased activity of AR protein]] (PMID 12970580)
- Proadifen promotes the reaction [Vehicle Emissions analog inhibits the reaction [the compound results in increased activity of AR protein]] (PMID 12970580)
- prochloraz inhibits the reaction [the compound affects the localization of and results in increased phosphorylation of AR protein] (PMID 25324206)
- prochloraz inhibits the reaction [the compound results in increased activity of AR protein] (PMID 26602169)
- prochloraz inhibits the reaction [the compound results in increased expression of AR mRNA] (PMID 21310686)
- [procymidone co-treated with prochloraz co-treated with vinclozolin] inhibits the reaction [the compound results in increased activity of AR protein] (PMID 26602169)
- [procymidone co-treated with vinclozolin] inhibits the reaction [the compound results in increased activity of AR protein] (PMID 26602169)
- procymidone inhibits the reaction [the compound results in increased activity of AR protein] (PMID 10188193, 26602169)
- procymidone inhibits the reaction [the compound results in increased expression of AR mRNA] (PMID 21310686)
- Progesterone inhibits the reaction [the compound results in increased activity of AR protein] (PMID 28803809)
- [propiconazole co-treated with prochloraz co-treated with tebuconazole] inhibits the reaction [the compound results in increased activity of AR protein] (PMID 26602169)
- [propiconazole co-treated with prochloraz] inhibits the reaction [the compound results in increased activity of AR protein] (PMID 26602169)
- propiconazole inhibits the reaction [the compound binds to and results in increased activity of AR protein] (PMID 23871939)
- propiconazole inhibits the reaction [the compound results in increased activity of AR protein] (PMID 26602169, 28728110)
- pyrene inhibits the reaction [the compound results in increased activity of AR protein] (PMID 26022396)
- pyrimethanil inhibits the reaction [the compound results in increased expression of AR mRNA] (PMID 21310686)
- quinoxyfen inhibits the reaction [the compound results in increased expression of AR mRNA] (PMID 21310686)
- Resveratrol inhibits the reaction [the compound results in increased activity of AR protein] (PMID 20729295)
- Resveratrol inhibits the reaction [Oxygen deficiency promotes the reaction [the compound results in increased activity of AR protein]] (PMID 25297617)
- Sirolimus promotes the reaction [the compound affects the expression of AR protein] (PMID 21036700)
- Soil Pollutants inhibits the reaction [the compound results in increased activity of AR protein] (PMID 26022396)
- Soil Pollutants inhibits the reaction [the compound results in increased expression of AR mRNA] (PMID 29248852)
- SRC protein promotes the reaction [[the compound co-treated with Tetrachlorodibenzodioxin] results in increased activity of AR protein] (PMID 19815066)
- SRC protein promotes the reaction [the compound results in increased activity of AR protein] (PMID 19815066)
- [tebuconazole co-treated with prochloraz] inhibits the reaction [the compound results in increased activity of AR protein] (PMID 26602169)
- tebuconazole inhibits the reaction [the compound results in increased activity of AR protein] (PMID 26602169)
- tebuconazole inhibits the reaction [the compound results in increased expression of AR mRNA] (PMID 21310686)
- [terbutylazine co-treated with bitertanol co-treated with propiconazole co-treated with cypermethrin co-treated with Malathion] inhibits the reaction [the compound binds to and results in increased activity of AR protein] (PMID 23871939)
- Testosterone inhibits the reaction [the compound binds to AR protein] (PMID 14628596, 15206167)
- tetrabromobisphenol A inhibits the reaction [the compound binds to and results in increased activity of AR protein] (PMID 20943248)
- tetrachlorodian inhibits the reaction [the compound binds to and results in increased activity of AR protein] (PMID 27561732)
- Tetrachlorodibenzodioxin inhibits the reaction [the compound binds to and results in increased activity of AR protein] (PMID 10696776)
- Tetrachlorodibenzodioxin inhibits the reaction [the compound results in increased activity of AR protein] (PMID 15026081)
- Tetrachlorodibenzodioxin inhibits the reaction [the compound results in increased expression of AR protein] (PMID 15026081)
- tetramethrin results in decreased activity of [the compound results in increased activity of AR protein] (PMID 16621434)
- [TNF protein results in increased susceptibility to the compound] which results in increased localization of AR protein (PMID 11241555)
- Toxaphene inhibits the reaction [the compound results in increased activity of AR protein] (PMID 26022396)
- tribromodiphenyl ether 28 inhibits the reaction [the compound results in increased activity of AR protein] (PMID 19672399)
- tributyl phosphate inhibits the reaction [the compound results in increased activity of AR protein] (PMID 26778350)
- triclocarban promotes the reaction [the compound binds to and results in increased activity of AR protein] (PMID 20943248)
- Triclosan inhibits the reaction [the compound results in increased activity of AR protein] (PMID 28728110)
- Triclosan promotes the reaction [the compound binds to and results in increased activity of AR protein] (PMID 20943248)
- triphenyl phosphate inhibits the reaction [the compound results in increased activity of AR protein] (PMID 26778350, 28728110)
- triphenyl phosphate metabolite inhibits the reaction [the compound results in increased activity of AR protein] (PMID 26778350)
- triptophenolide inhibits the reaction [the compound affects the localization of AR protein] (PMID 27994731)
- triptophenolide inhibits the reaction [the compound results in increased activity of AR protein] (PMID 27994731)
- triptophenolide inhibits the reaction [the compound results in increased activity of AR protein mutant form] (PMID 27994731)
- triptophenolide inhibits the reaction [the compound results in increased expression of AR mRNA] (PMID 27994731)
- triptophenolide inhibits the reaction [the compound results in increased expression of AR mRNA mutant form] (PMID 27994731)
- tris(1,3-dichloro-2-propyl)phosphate inhibits the reaction [the compound results in increased activity of AR protein] (PMID 26778350)
- tris(4-chlorophenyl)methanol inhibits the reaction [the compound results in increased activity of AR protein] (PMID 12368053)
- Vehicle Emissions analog inhibits the reaction [the compound results in increased activity of AR protein] (PMID 12970580)
- vinclozolin inhibits the reaction [the compound affects the localization of and results in increased phosphorylation of AR protein] (PMID 25324206)
- vinclozolin inhibits the reaction [the compound binds to and results in increased activity of AR protein] (PMID 11861974, 11985887, 12676605)
- vinclozolin inhibits the reaction [the compound binds to AR protein] (PMID 14579009)
- vinclozolin inhibits the reaction [the compound results in increased activity of AR protein] (PMID 11861974, 12730620, 26602169)
- vinclozolin inhibits the reaction [the compound results in increased expression of AR mRNA] (PMID 21310686)
- vinclozolin metabolite inhibits the reaction [the compound binds to and results in increased activity of AR protein] (PMID 11861974, 12377982)
- vinclozolin metabolite inhibits the reaction [the compound results in increased activity of AR protein] (PMID 11861974)
- vinclozolin results in decreased activity of [the compound results in increased activity of AR protein] (PMID 16621434)
- Wastewater inhibits the reaction [the compound results in increased activity of AR protein] (PMID 28803809)
- 6-(3,4-dihydro-1H-isoquinolin-2-yl)-N-(6-methylpyridin-2-yl)nicotinamide analog inhibits the reaction [the compound results in increased expression of B2M mRNA] (PMID 27720946)
- 3-(2,4-dichloro-5-methoxyphenyl)-2-sulfanyl-4(3H)-quinazolinone inhibits the reaction [the compound results in increased expression of BAX protein] (PMID 39332622)
- the compound inhibits the reaction [[Curcumin co-treated with Quercetin] results in increased expression of BAX protein] (PMID 27132804)
- [3-(2,4-dichloro-5-methoxyphenyl)-2-sulfanyl-4(3H)-quinazolinone co-treated with the compound] results in decreased expression of BCL2 protein (PMID 39332622)
- [the compound co-treated with Curcumin co-treated with Quercetin] results in increased expression of BCL2 protein (PMID 27132804)
- (+)-JQ1 compound inhibits the reaction [the compound affects the localization of BRD4 protein] (PMID 24759320)
- the compound results in increased expression of and affects the localization of CAMKK2 protein (PMID 22654108)
- the compound inhibits the reaction [[Curcumin co-treated with Quercetin] results in increased expression of CASP3 protein] (PMID 27132804)
- bicalutamide inhibits the reaction [the compound inhibits the reaction [Lipopolysaccharides results in increased expression of CCL2 mRNA]] (PMID 16317058)
- bicalutamide inhibits the reaction [the compound inhibits the reaction [TNF protein results in increased expression of CCL2 mRNA]] (PMID 16317058)
- the compound inhibits the reaction [Lipopolysaccharides results in increased expression of CCL2 mRNA] (PMID 16317058)
- the compound inhibits the reaction [TNF protein results in increased expression of CCL2 mRNA] (PMID 16317058)
- the compound inhibits the reaction [TNF protein results in increased secretion of CCL2 protein] (PMID 16317058)
- the compound inhibits the reaction [Estradiol results in increased expression of CCND1 mRNA] (PMID 18275596)
- the compound inhibits the reaction [Estradiol results in increased expression of CCND1 protein] (PMID 18275596)
- bicalutamide inhibits the reaction [the compound inhibits the reaction [Lipopolysaccharides results in increased expression of CD40 mRNA]] (PMID 16317058)
- the compound inhibits the reaction [Lipopolysaccharides results in increased expression of CD40 mRNA] (PMID 16317058)
- the compound inhibits the reaction [TNF protein results in increased expression of CD40 mRNA] (PMID 16317058)
- the compound inhibits the reaction [[Curcumin co-treated with Quercetin] results in increased expression of CDKN1A protein] (PMID 27132804)
- the compound inhibits the reaction [[Curcumin co-treated with Quercetin] results in increased expression of CDKN1B protein] (PMID 27132804)
- [FSHB protein co-treated with LHB protein co-treated with CGB3 protein] results in increased abundance of the compound (PMID 8263139)
- [Curcumin co-treated with the compound] results in increased phosphorylation of CHEK2 protein (PMID 21134073)
- Flutamide inhibits the reaction [[the compound co-treated with Curcumin] results in increased phosphorylation of CHEK2 protein] (PMID 21134073)
- Cycloheximide inhibits the reaction [the compound results in decreased expression of CHRM1 mRNA] (PMID 17624924)
- Glucose inhibits the reaction [the compound results in increased activity of CKB protein] (PMID 16621514)
- 4,4'-dichlorobenzophenone inhibits the reaction [the compound results in decreased expression of CLU mRNA] (PMID 21291947)
- Dichlorodiphenyl Dichloroethylene inhibits the reaction [the compound results in decreased expression of CLU mRNA] (PMID 21291947)
- CREB1 protein promotes the reaction [the compound results in increased expression of FOS mRNA] (PMID 15466214)

Compound: Dihydrotestosterone (MeSH D013196)
